MNXR181304: alcohol dehydrogenase [NAD(P)+]

Reaction: (4S)-(+)-ipsdienol + NADP(+) = (R)-(+)-citronellal + NADPH
Not balanced or not checked.
Compounds:
- (4S)-(+)-ipsdienol (MNXM30303; metacycM:CPD-8834), C10H16O, charge 0, SMILES C=CC(=C)C[C@H](O)C=C(C)C
- NADP(+) (MNXM5; chebi:58349), C21H25N7O17P3, charge -3, SMILES NC(=O)C1=CC=C[N+]([C@@H]2O[C@H](COP(=O)([O-])OP(=O)([O-])OC[C@H]3O[C@@H](N4C=NC5=C4N=CN=C5N)[C@H](OP(=O)([O-])[O-])[C@@H]3O)[C@@H](O)[C@H]2O)=C1
- (R)-(+)-citronellal (MNXM5387; chebi:299), C10H18O, charge 0, SMILES CC(C)=CCC[C@@H](C)CC=O
- NADPH (MNXM738702; chebi:57783), C21H26N7O17P3, charge -4, SMILES NC(=O)C1=CN([C@@H]2O[C@H](COP(=O)([O-])OP(=O)([O-])OC[C@H]3O[C@@H](N4C=NC5=C4N=CN=C5N)[C@H](OP(=O)([O-])[O-])[C@@H]3O)[C@@H](O)[C@H]2O)C=CC1
EC numbers: 1.1.1.71 (alcohol dehydrogenase [NAD(P)(+)])

The same reaction in each source database:
- ModelSEED rxn35969 (alcohol dehydrogenase [NAD(P)+]; ALCOHOL-DEHYDROGENASE-NADP+-RXN.c.metaexp.CPD-12885_CPD-8834_NADP_NADPH; alcohol dehydrogenase [NAD(P)]; alcohol:NAD(P)+ oxidoreductase; aldehyde reductase (NADPH/NADH); retinal reductase): NADP + 3 H+ + (-)-ipsdienol = NADPH + (R)-(+)-Citronellal
